Organism: Homo sapiens

Receptors in cell-cell communication lists:
- IGSF5 (Immunoglobulin superfamily member 5): listed by Cellinker (via LIANA), NicheNet v2
- CD300LG (CMRF35-like molecule 9): listed by Cellinker (via LIANA)
- FLT1 (Vascular endothelial growth factor receptor 1): listed by NicheNet v2
- HAVCR1 (Hepatitis A virus cellular receptor 1): listed by Cellinker (via LIANA)
- SIGLEC5 (Sialic acid-binding Ig-like lectin 5): listed by Cellinker (via LIANA)
- TIMD4 (T-cell immunoglobulin and mucin domain-containing protein 4): listed by Cellinker (via LIANA)
- TYRO3 (Tyrosine-protein kinase receptor TYRO3): listed by Cellinker (via LIANA)

Ligand: CD300LF
Protein name: CMRF35-like molecule 1